NADPH-dependent 7-cyano-7-deazaguanine reductase (queF, b2794, UniProt Q46920); also called 7-cyano-7-carbaguanine reductase, NADPH-dependent nitrile oxidoreductase, PreQ(0) reductase

Organism: Escherichia coli K-12 MG1655
EC: 1.7.1.13
Location: Cytoplasm (Probable)
General function: Involved in oxidoreductase activity, acting on other nitrogenous compounds as donors, with NAD or NADP as acceptor
Specific function: Catalyzes the NADPH-dependent reduction of 7-cyano-7- deazaguanine (preQ0) to 7-aminomethyl-7-deazaguanine (preQ1)

Reactions
7-Cyano-7-carbaguanine + 3 Hydrogen ion + 2 NADPH => Queuine + 2 NADP

Metabolites
7-Aminomethyl-7-carbaguanine; 7-Cyano-7-carbaguanine; Hydrogen ion; NADP; NADPH; Queuine

Gene Ontology
Component: cell part; cytoplasm; intracellular part
Function: catalytic activity; oxidoreductase activity; oxidoreductase activity, acting on other nitrogenous compounds as donors; oxidoreductase activity, acting on other nitrogenous compounds as donors, with NAD or NADP as acceptor
Process: cellular macromolecule metabolic process; macromolecule metabolic process; metabolic process; ncRNA metabolic process; oxidation reduction; queuosine biosynthetic process; RNA metabolic process; tRNA metabolic process; tRNA modification; tRNA processing

References
PMID 9278503, PMID 16738553, PMID 15767583